5-HT3 receptors
Organism: Homo sapiens
Source: scConnect, family

Members (5):
1. HTR3A, HTR3B, HTR3C, HTR3D, HTR3E